Organism: Arabidopsis thaliana
Source: PlantGSEA

Genes (160):
AIF1, MAPKKK5, LECRKA4.3, PUB19, ZIM, WRKY60, AT5G56370, AT5G03510, ORA47, AGL24, AT1G14260, AT2G44030, AT1G77640, THE1, NF-YB10, RPT6A, AGC2-1, LECRKA4.2, HOL1, AT4G15975, HDG2, STZ, MAPKKK14, PSY1R, RR5,
AT5G01070, AT5G56460, FLC, AT4G18950, S6K2, ZAT6, HB53, AT1G61860, AT5G11400, CRK42, NAC019, AT1G49230, MEKK3, MAPKKK19, AT5G57950, MYB78, CPK28, TFIIIA, ANL2, HFR1, DEAR3, AT3G10910, AT5G35380, AT1G51820, AT3G46070,
AT2G17020, BPEp, AT5G16500, ATMAP4K ALPHA1, AGL76, AT4G01270, NF-YA10, MYB57, MYB15, MYB34, LRR XI-23, WRKY28, AGL48, PERK14, CPK32, HAT3, SEP3, RD26, MYB95, AT3G53600, WRKY42, AT5G59660, WRKY2, FBS2, ERF53,
ERF5, SRF5, SCR, AT3G47020, NF-YB1, AT1G69990, AT3G09010, CRK30, AT2G23450, AT5G55560, ABR1, AT1G67800, GATA7, SRF3, GATA19, SERK2, BAM1, AT3G49030, NAC047, AT1G11340, MYC4, AT1G72350, HAT1, bZIP7, COL3,
AT2G43270, PIL6, AT5G65850, AT3G07940, AT2G44580, MYB7, CRK38, AT3G58820, RAP2.6, Rap2.6L, NAC062, AT3G01490, AT2G02780, AT4G13620, PPCK2, AT3G08870, CRK22, AT1G66880, LYK3, DPA4, AT1G51890, AT4G39050, NAC032, AT5G38670, FRK1,
HSFA2, MYB89, PDF2, BIR1, AT4G27300, RRTF1, SIP4, AT2G27310, ERF4, CRK8, B120, AT3G46080, WRKY6, WRKY40, ZFP7, cdc2cAt, AT1G71520, BHLH92, AT2G29250, WRKY48, JAG, CIPK20, XBAT34, WAK5, AT1G14200,
AT2G43140, bHLH121, ERF11, AT3G26920, MYB54, SERK5, AT2G40200, LOV1, AT1G26970, EPR1

DBM-upregulated by 1hr responsive signal tranduction components (protein kinases, transcription factors, and 26S proteasome components (TableS2b PubmedID:18400103)

Set: EHLTING_BDM_1H_UP
Background Plants are exposed to attack from a large variety of herbivores. Feeding insects can induce substantial changes of the host plant transcriptome. Arabidopsis thaliana has been established as a relevant system for the discovery of genes associated with response to herbivory, including genes for specialized (i.e. secondary) metabolism as well as genes involved in plant-insect defence signalling.Results Using a 70-mer oligonulceotide microarray covering 26,090 gene-specific elements, we monitored changes of the Arabidopsis leaf transcriptome in response to feeding by diamond back moth (DBM; Plutella xylostella) larvae. Analysis of samples from a time course of one hour to 24 hours following onset of DBM feeding revealed almost three thousand (2,881) array elements (including 2,671 genes with AGI annotations) that were differentially expressed (>2-fold; p[t-test] < 0.05) of which 1,686 also changed more than twofold in expression between at least two time points of the time course with p(ANOVA) < 0.05. While the majority of these transcripts were up-regulated within 8 h upon onset of insect feeding relative to untreated controls, cluster analysis identified several distinct temporal patterns of transcriptome changes. Many of the DBM-induced genes fall into ontology groups annotated as stress response, secondary metabolism and signalling. Among DBM-induced genes associated with plant signal molecules or phytohormones, genes associated with octadecanoid signalling were clearly overrepresented. We identified a substantial number of differentially expressed genes associated with signal transduction in response to DBM feeding, and we compared there expression profiles with those of previously reported transcriptome responses induced by other insect herbivores, specifically Pieris rapae, Frankliniella occidentalis, Bemisia tabaci,Myzus persicae, and Brevicoryne brassicae. Conclusion Arabidopsis responds to feeding DBM larvae with a drastic reprogramming of the transcriptome, which has considerable overlap with the response induced by other insect herbivores. Based on a meta-analysis of microarray Data we identified groups of transcription factors that are either affected by NA forms of biotic or abiotic stress including DBM feeding or, alternatively, were responsive to DBM herbivory but not to most other forms of stress
Authors: Liming Lai and Xijin Ge
Collection: Literature
